Unraveling structural and conformational dynamics of DGAT1 missense nsSNPs in dairy cattle
Unraveling structural and conformational dynamics of DGAT1 missense nsSNPs in dairy cattle. Rajesh Kumar Pathak, et al. Sci Rep. 2022;12:4873. PMC8940929, F1

Schematic pathway of triacylglycerol biosynthesis. It illustrates the role of DGAT1 in triacylglycerol synthesis that is responsible for fat content in the milk.

Automatic matches of the figure's words to Homo sapiens gene names (unchecked): PLA2G15, ACSS2, ACCS, MGAT1, MGAT2, MGAT3, MGAT4A, MGAT4B, MGAT4C, MGAT4D, MGAT5, MGAT5B, PPAT, GPAM, REG3A, ASAP2, MRPS30, PAPOLA, PDAP1, TUSC2, ASAP1, DGAT1, DGAT2, UROD
